# Regadenoson (INN)
KEGG drug D12568
Also called: Regadenoson anhydrous

## Properties
Formula: C15H18N8O5
Exact mass: 390.1400
Mol weight: 390.35

## Efficacy
Vasodilator (coronary), Adenosine A2a receptor agonist

## Targets
ADORA2A

## Pathways of the targets
cAMP signaling pathway (hsa04024)
Neuroactive ligand-receptor interaction (hsa04080)
Vascular smooth muscle contraction (hsa04270)

## Classification
Anatomical Therapeutic Chemical (ATC) classification > C CARDIOVASCULAR SYSTEM > C01 CARDIAC THERAPY > C01E OTHER CARDIAC PREPARATIONS > C01EB Other cardiac preparations > C01EB21 Regadenoson
Target-based classification of drugs > G Protein-coupled receptors > Rhodopsin family > Adenosine > ADORA2A

## Comment
ATC code: C01EB21
Chemical structure group: DG03262
Product (DG03262): D12568<US> D05711<US>

## Cross-references
CAS: 313348-27-5
PubChem: 497620981
